Ortholog: cryptochrome
KEGG ortholog K02295
Symbol: CRY

[Pathways]
  Circadian rhythm (map04710)

[Diseases]
  Delayed sleep phase disorder (H00689)

[Genes in model organisms]
  Homo sapiens (human): CRY1, CRY2
  Mus musculus (house mouse): Cry1, Cry2
  Drosophila melanogaster (fruit fly): phr6-4, cry
  Arabidopsis thaliana (thale cress): UVR3
  Rattus norvegicus (rat): Cry2, Cry1
  Danio rerio (zebrafish): cry1a, cry1b, cry3a, cry2, cry4, cry5, cry3b
  Oryza sativa japonica (Japanese rice): UVR3

[References]
  Kume K et al. mCRY1 and mCRY2 are essential components of the negative limb of the circadian clock feedback loop. Cell 98:193-205 (1999) doi:10.1016/s0092-8674(00)81014-4
  Griffin EA Jr et al. Light-independent role of CRY1 and CRY2 in the mammalian circadian clock. Science 286:768-71 (1999) doi:10.1126/science.286.5440.768
  Hoang N et al. Human and Drosophila cryptochromes are light activated by flavin photoreduction in living cells. PLoS Biol 6:e160 (2008) doi:10.1371/journal.pbio.0060160
  Nakajima S et al. Cloning and characterization of a gene (UVR3) required for photorepair of 6-4 photoproducts in Arabidopsis thaliana. Nucleic Acids Res 26:638-44 (1998) PMID:9421527 [EC:4.1.99.13]
